# SMARCA2
Organism: Homo sapiens

Complexes listed under this subunit:
- CERF: SMARCA2, CECR2 [SIGNOR]
- SMARCA2 x3 [PDB; PDB:9qad, PDB:9d11, PDB:9e1k, PDB:6haz, PDB:8qjt, PDB:9ayq, PDB:9d12, PDB:9e30]
- VHL x2, SMARCA2 x2, ELOC x2, ELOB x2 [PDB; PDB:8g1p, PDB:7z6l, PDB:6hax, PDB:7s4e, PDB:7z76, PDB:7z77, PDB:6hay]